Relations of Homo sapiens CDKAL1 in Comparative Toxicogenomics Database, through Pathway Commons

CDKAL1 is affected by 2-methylcholine [PMID 21179406]; Aflatoxin B2 alpha [PMID 30157460]; N-Nitrosopyrrolidine [PMID 32234424]; O-methyleugenol [PMID 32234424]; Zinc deficiency [PMID 18356318]; acrolein [PMID 32699268]; aflatoxin B1 [PMID 19770486, 20106945, 21632981, 21641981, 30157460]; alpha-pinene [PMID 32699268]; aristolochic acid A [PMID 33212167]; benzo[a]pyrene [PMID 19770486, 20106945, 21632981, 21715664, 26238291, 27901495 and 1 more]; benzo[a]pyrene diol epoxide I [PMID 20382639, 26238291]; butanal [PMID 26079696]; cadmium atom [PMID 35301059]; cisplatin [PMID 24280081, 27392435]; cyclosporin A [PMID 25562108]; diethylstilbestrol [PMID 36621641]; doxorubicin [PMID 29803840]; ethyl methanesulfonate [PMID 23649840]; hydrogen peroxide [PMID 18951874]; leflunomide [PMID 28988120]; methyl methanesulfonate [PMID 23649840]; ozone [PMID 32699268]; perfluorooctanoic acid [PMID 26879310]; polychlorobiphenyl [PMID 21334430]; potassium dichromate [PMID 23718831].
CDKAL1 is affected by quercetin [PMID 21632981]; ribonucleotide; testosterone enanthate [PMID 17440010]; volatile organic compound [PMID 32699268].